# Calcium gluconate
KEGG drug group DG00135

Class
Gastrointestinal agent
DG01980  Calcium

Members
D00935  Calcium gluconate (USP)
D05463  Calcium gluconate hydrate (JP19)  <JP/US>

Comment
ATC code: A12AA03 B05XA19 D11AX03
